(24R)-hydroxy,(25R)-trihydroxycholestanoyl-CoA (cpd24766) in ModelSEED biochemistry

formula C48H76N7O21P3S, charge -4, mass 1215.0; SMILES C[C@H](CC[C@@H](O)[C@@H](C)C(=O)SCCNC(=O)CCNC(=O)[C@H](O)C(C)(C)COP(=O)([O-])OP(=O)([O-])OC[C@H]1O[C@@H](n2cnc3c(N)ncnc32)[C@H](O)[C@@H]1OP(=O)([O-])[O-])[C@H]1CC[C@H]2[C@@H]3[C@H](O)C[C@@H]4C[C@H](O)CC[C@]4(C)[C@H]3C[C@H](O)[C@]12C; InChIKey PXHZOQNODUPJKC-MTLGCJAASA-J

Synonyms: (24R,25R)-3alpha,7alpha,12alpha,24-tetrahydroxy-5beta-cholestanoyl CoA

MetaCyc CPD-7275

Formed in:
- H2O + (25R)-3alpha,7alpha,12alpha-Trihydroxy-5beta-cholestan-26-oyl-CoA + Acceptor <=> (24R)-hydroxy,(25R)-trihydroxycholestanoyl-CoA + Donor-H2 (rxn17195, EC 1.17.99.3)
Consumed in:
- (24R)-hydroxy,(25R)-trihydroxycholestanoyl-CoA <=> H2O + (24E)-3alpha,7alpha,12alpha-trihydroxy-5beta-cholest-24-enoyl-CoA (rxn18932, EC 4.2.1.107)
- NAD + (24R)-hydroxy,(25R)-trihydroxycholestanoyl-CoA <=> NADH + H+ + 3alpha,7alpha,12alpha-Trihydroxy-5beta-24-oxocholestanoyl-CoA (rxn25844)